Organism: Homo sapiens
Source: UbiBrowser, known E3 ligase substrates

Substrates (12):
- SMARCD1 (SWI/SNF related BAF chromatin remodeling complex subunit D1): PMID 22285184
- SMARCA4 (SWI/SNF related BAF chromatin remodeling complex subunit ATPase 4): PMID 22285184
- HDAC1 (histone deacetylase 1)
- PARP1 (poly(ADP-ribose) polymerase 1): PMID 23268447
- SMARCB1 (SWI/SNF related BAF chromatin remodeling complex subunit B1): PMID 22285184
- PLK1 (polo like kinase 1): PMID 11807090
- CHD1L (chromodomain helicase DNA binding protein 1 like): PMID 31322269
- CHFR (checkpoint with forkhead and ring finger domains): PMID 17442268
- HLTF (helicase like transcription factor): PMID 20388495
- KIF22 (kinesin family member 22): PMID 19321445
- PBK (PDZ binding kinase): PMID 24012691
- AURKA (aurora kinase A): PMID 18335050

E3 family: RING
E3 ubiquitin ligase: CHFR (checkpoint with forkhead and ring finger domains)
